Regulon: Lysine regulon
Species: Lactobacillus reuteri JCM 1112
Database: RegPrecise 3
Biological process: Lysine biosynthesis
Effector: Lysine
Regulator family: RF00168
Regulog: Lysine - Lactobacillaceae
Regulator type: RNA regulatory element
Size: 8 genes in 2 operons
Method: comparative genomics reconstruction; positions are relative to the first gene's start codon

Regulated operons:
- lysP. Element: CATTCGATGAAGAGG... at -303 (score 101.9). Genes: lysP (LAR_1410): Lysine-specific permease.
- lysA-dapD-dapL-dapA-dapB-patA-asd. Element: TAAATCGAAGAGGCG... at -272 (score 95.3). Genes: lysA (LAR_0592): Diaminopimelate decarboxylase (EC 4.1.1.20); dapD (LAR_0593): 2,3,4,5-tetrahydropyridine-2,6-dicarboxylate N-acetyltransferase (EC 2.3.1.89); dapL (LAR_0594): N-acetyl-L,L-diaminopimelate deacetylase (EC 3.5.1.47); dapA (LAR_0595): Dihydrodipicolinate synthase (EC 4.2.1.52); dapB (LAR_0596): Dihydrodipicolinate reductase (EC 1.3.1.26); patA (LAR_0597): N-acetyl-L,L-diaminopimelate aminotransferase (EC 2.6.1.-); asd (LAR_0598): Aspartate-semialdehyde dehydrogenase (EC 1.2.1.11).
